Xylan degradation in Mycothermus thermophilus (Soft-rot fungus) (Humicola insolens)

Class: Glycan degradation

Member: Endo-1,4-beta-xylanase 1, gene XYL1, UniProt P55334, EC 3.2.1.8
  Endohydrolysis of (1->4)-beta-D-xylosidic linkages in xylans.
Member: Endo-1,4-beta-xylanase 11A, gene Xyn11A, UniProt V9TS54, EC 3.2.1.8
  Endohydrolysis of (1->4)-beta-D-xylosidic linkages in xylans. PMID:24262572
  Regulation: Retains an activity of 52.5% in the presence of 5 mM SDS.
  Location: Secreted
  Evidence for the pathway: experimental (PMID:24262572)
Member: Endo-1,4-beta-xylanase 11B, gene Xyn11B, UniProt A0A0B5JC15, EC 3.2.1.8
  Endohydrolysis of (1->4)-beta-D-xylosidic linkages in xylans. PMID:25629035
  Regulation: The activity is completely inhibited by Hg(2+), a metal ion that interacts with Trp and oxidizes the indole ring, and is significantly enhanced by beta-mercaptoethanol, which counteracts the oxidation effects of the S-S linkage between Cys residues.
  Location: Secreted
  Evidence for the pathway: experimental (PMID:25629035)
Member: Endo-1,4-beta-xylanase A, gene XynA, UniProt M4MGK7, EC 3.2.1.8
  Endohydrolysis of (1->4)-beta-D-xylosidic linkages in xylans. PMID:23306124
  Regulation: Partial inhibition of activity is detected in the presence of Ag(+), Cu2(+) and SDS. Like most fungal xylanases, activity is completely inhibited by Hg(2+) since Hg(2+) could interact with tryptophan residues and oxidize the indole ring (PubMed:23306124). Beta-mercaptoethanol enhances the enzymatic activity by counteracting the oxidation effects of the S-S linkage between cysteine residues (PubMed:23306124).
  Location: Secreted
  Evidence for the pathway: experimental (PMID:23306124)
Member: Endo-1,4-beta-xylanase B, gene XynB, UniProt M4MLB5, EC 3.2.1.8
  Endohydrolysis of (1->4)-beta-D-xylosidic linkages in xylans. PMID:23306124
  Regulation: Partial inhibition of activity is detected in the presence of Ag(+), Cu2(+) and SDS. Like most fungal xylanases, activity is completely inhibited by Hg(2+) since Hg(2+) could interact with tryptophan residues and oxidize the indole ring (PubMed:23306124). Beta-mercaptoethanol enhances the enzymatic activity by counteracting the oxidation effects of the S-S linkage between cysteine residues (PubMed:23306124).
  Location: Secreted
  Evidence for the pathway: experimental (PMID:23306124)
Member: Endo-1,4-beta-xylanase 1, gene xyn1, UniProt P79046, EC 3.2.1.8
  Endohydrolysis of (1->4)-beta-D-xylosidic linkages in xylans. PMID:9339567
  Location: Secreted
  Evidence for the pathway: curator inference (PMID:9339567)
Member: Endo-1,4-beta-xylanase 2, gene xyn2, UniProt Q9HGE1, EC 3.2.1.8
  Endohydrolysis of (1->4)-beta-D-xylosidic linkages in xylans. PMID:11849507
  Location: Secreted
